Possible Homo sapiens genes, matched automatically to the figure's text: TIMP1, EGFR, MTOR, FOXA1, HNRNPK, YAP1, SHH

Caption: Mechanisms of the Anticancer Effects of SGLT2iSGLT2 inhibitors (SGLT2i) inhibit glucose uptake by inhibiting SGLTs (SGLT-1 and SGLT-2) and glucose transporters (GLUTs). SGLT2 inhibitors, especially canagliflozin, inhibit mitochondrial complex I–supported cellular respiration, reducing adenosine triphosphate production and activating AMPK. Activated AMPK inhibits acetyl–coenzyme A carboxylase (ACC), suppressing fatty acid synthesis. It also down-regulates forkhead box A1 (FOXA1) and sonic hedgehog signaling molecule (Shh) and inhibits mTOR and p70S6K, thereby suppressing protein synthesis. Inhibited mTOR results in the down-regulation of hypoxia-inducible factor-1α (HIF-1α). SGLT2 inhibitors inhibit the phosphoinositide 3-kinase (PI3K)/AKT pathway. SGLT2 inhibitors inhibit the Hippo signaling pathway by down-regulating the heterogeneous nuclear ribonucleoprotein K (hnRNPK)/YES-associated protein 1 (YAP1) axis. Additionally, SGLT2 inhibitors inhibit epidermal growth factor receptor (EGFR) kinase and angiogenesis activators. Created using BioRender.com. ANG = angiogenin; FA = fatty acid; IL8 = interleukin 8; TIMP1 = tissue inhibitor of metalloproteinase 1; other abbreviations as in Figure 1
Paper: The Cardioprotective and Anticancer Effects of SGLT2 Inhibitors. Mohamed S. Dabour, et al. JACC CardioOncol. 2024 Apr;6(2). PMC11103046, F2
Pathway figure: The Anticancer Effects of SGLT2iSGLT2 inhibitors (SGLT2i) inhibit glucose uptake by inhibiting SGLTs (SGLT-1 and SGLT-2) and glucose transporters (GLUTs)
